A drug

[Properties]
- Formula: C39H33Cl3N2O5S
- Exact mass: 746.1176
- Mol weight: 748.11

[Efficacy]
- Analgesic, Anti-inflammatory, Cytosolic phospholipase A2-alpha inhibitor

[Targets]
- PLA2G4A

[Pathways of the targets]
- Arachidonic acid metabolism (hsa00590)
- Phospholipase D signaling pathway (hsa04072)

Name of this drug: Ecopladib (USAN/INN)
KEGG drug D03938

[Classification]
- Target-based classification of drugs > Enzymes > Hydrolases (EC3) > Carboxylic-ester hydrolases > PLA2G4A

[Comment]
- Treatment of pain and symptomatic management of arthritis

[Cross-references]
- CAS: 381683-92-7
- PubChem: 47205926
- LigandBox: D03938
